Organism: Xenopus tropicalis (Western clawed frog) (Silurana tropicalis)

Sub-pathway: phosphatidylethanolamine from ethanolamine
Step 3 of 3: Choline/ethanolaminephosphotransferase 1, gene cept1, UniProt Q28H54, EC 2.7.8.1, 2.7.8.2, 2.7.8.22
  CDP-ethanolamine + a 1,2-diacyl-sn-glycerol => a 1,2-diacyl-sn-glycero-3-phosphoethanolamine + CMP + H(+) [RHEA:32943]
  CDP-choline + a 1,2-diacyl-sn-glycerol => a 1,2-diacyl-sn-glycero-3-phosphocholine + CMP + H(+) [RHEA:32939]
  1-O-alkyl-2-acyl-sn-glycerol + CDP-choline => a 1-O-alkyl-2-acyl-sn-glycero-3-phosphocholine + CMP + H(+) [RHEA:36179]
  a 1-O-(1Z-alkenyl)-2-acyl-sn-glycerol + CDP-choline => a 1-O-(1Z-alkenyl)-2-acyl-sn-glycero-3-phosphocholine + CMP + H(+) [RHEA:36227]
  1,2-dioctanoyl-sn-glycerol + CDP-choline => 1,2-dioctanoyl-sn-glycero-3-phosphocholine + CMP + H(+) [RHEA:54232]
  1,2-didecanoyl-sn-glycerol + CDP-choline => 1,2-didecanoyl-sn-glycero-3-phosphocholine + CMP + H(+) [RHEA:54236]
  CDP-choline + 1,2-di-(9Z-octadecenoyl)-sn-glycerol => 1,2-di-(9Z-octadecenoyl)-sn-glycero-3-phosphocholine + CMP + H(+) [RHEA:54240]
  1-hexadecanoyl-2-(9Z-octadecenoyl)-sn-glycerol + CDP-choline => 1-hexadecanoyl-2-(9Z-octadecenoyl)-sn-glycero-3-phosphocholine + CMP + H(+) [RHEA:54244]
  CDP-ethanolamine + 1,2-di-(9Z-octadecenoyl)-sn-glycerol => 1,2-di-(9Z-octadecenoyl)-sn-glycero-3-phosphoethanolamine + CMP + H(+) [RHEA:54248]
  1-hexadecanoyl-2-(9Z-octadecenoyl)-sn-glycerol + CDP-ethanolamine => 1-hexadecanoyl-2-(9Z-octadecenoyl)-sn-glycero-3-phosphoethanolamine + CMP + H(+) [RHEA:54252]
  1-hexadecanoyl-2-(4Z,7Z,10Z,13Z,16Z,19Z-docosahexaenoyl)-sn-glycerol + CDP-choline => 1-hexadecanoyl-2-(4Z,7Z,10Z,13Z,16Z,19Z-docosahexaenoyl)-sn-glycero-3-phosphocholine + CMP + H(+) [RHEA:54332]
  1,2-di-(9Z-hexadecenoyl)-sn-glycerol + CDP-choline => 1,2-di-(9Z-hexadecenoyl)-sn-glycero-3-phosphocholine + CMP + H(+) [RHEA:54336]
  1,2-di-(9Z-hexadecenoyl)-sn-glycerol + CDP-ethanolamine => 1,2-di-(9Z-hexadecenoyl)-sn-glycero-3-phosphoethanolamine + CMP + H(+) [RHEA:54340]
  1-O-hexadecyl-2-acetyl-sn-glycerol + CDP-choline => 1-O-hexadecyl-2-acetyl-sn-glycero-3-phosphocholine + CMP + H(+) [RHEA:54348]
  1-O-hexadecyl-2-(5Z,8Z,11Z,14Z-eicosatetraenoyl)-sn-glycerol + CDP-choline => 1-O-hexadecyl-2-(5Z,8Z,11Z,14Z)-eicosatetraenoyl-sn-glycero-3-phosphocholine + CMP + H(+) [RHEA:54352]
  Cofactors: Mg(2+), Mn(2+)
  Location: Endoplasmic reticulum membrane; Multi-pass membrane protein. Nucleus membrane; Multi-pass membrane protein
  Evidence for the pathway: by similarity

Pathway: phosphatidylethanolamine biosynthesis (phospholipid metabolism) in Xenopus tropicalis (Western clawed frog) (Silurana tropicalis).
